Curated chemical-gene interactions, Comparative Toxicogenomics Database
Organism: Mus musculus

Interactions in context:
- 3-(6-isobutyl-9-methoxy-1,4-dioxo-1,2,3,4,6,7,12,12a-octahydropyrazino(1',2'-1,6)pyrido(3,4-b)indol-3-yl)propionic acid tert-butyl ester inhibits the reaction [ABCG2 protein results in increased export of the compound] (PMID 19056916)
- ABCG2 protein results in decreased export of the compound (PMID 17437964)
- ABCG2 protein results in increased export of the compound (PMID 19056916)
- Elacridar inhibits the reaction [ABCG2 protein results in decreased export of the compound] (PMID 17437964)
- Elacridar inhibits the reaction [ABCG2 protein results in increased export of the compound] (PMID 19056916)
- Nelfinavir inhibits the reaction [ABCG2 protein results in increased export of the compound] (PMID 19056916)
- pluronic block copolymer p85 inhibits the reaction [ABCG2 protein results in increased export of the compound] (PMID 19056916)
- HLA-B gene polymorphism results in increased susceptibility to [CPG-oligonucleotide co-treated with the compound] (PMID 29319822)

Compound: abacavir (MeSH C106538)
